Pathway figure: Smad and non-Smad transforming growth factorB1 (TGFB1) signaling pathways
Paper: TGF-β signaling in the kidney: profibrotic and protective effects. Angara Sureshbabu, et al. Am J Physiol Renal Physiol. 2016 Apr 1;310(7):F596-F606. PMC4824143, F1
Text mining of the figure suggests these Homo sapiens genes: TGFB1, TAB1, SMAD2, SMAD3, SMAD4, ATF2, SMAD7

Caption: Smad and non-Smad transforming growth factor-β1 (TGF-β1) signaling pathways. A: TGF-β1 activation occurs with the release from latent TGF-β binding protein (LTBP) complex by proteases. TGF-β1 signaling is initiated upon binding of active TGF-β1 with TGF-β receptor type II (TβRII) and forming the TβRI-TβRII heteromeric complex, leading to phosphorylation of Smad2/3, oligomerization with Smad4, and subsequent nuclear translocation to regulate the transcription of ECM genes. Smad7 serves as a negative regulator of TGF-β1 signaling. TGF-β1 also activates Smad-independent signaling such as the MAPK, mediated by the Ras-Raf-MEK-ERK pathway, and TGF-β-activated kinase 1 (TAK1), mediated by the TAK1-TAK1-binding protein 1 (TAB1) pathway. TGF-β1-induced TAK1 activation leads to signaling via MKK4-JNK and MKK3-p38 pathways and activation of transcription factors activator protein-1 (AP-1) and activating transcription factor 2 (ATF-2), respectively, and activation of NF-κB to mediate profibrotic responses.
